BioModels MODEL3632127506: Jablonsky2008_kinetic_model_of_dimeric_PSII (part 3 of 15)

Publication: PMID 18845578

This is a kinetic model of the dimeric photosystem II (PSII).
The model has partially based on the earlier model used for simulation of the flash-induced period-four damped oscillation of oxygen evolution and chlorophyll fluorescence (Jablonsky J and Lazar D (2008) Biophys J, 94: 2725-2736 pubmedID: 18178650 ). For short description of reactions and initial concentrations, see the notes in the model file. For explanation of the value of the rate constants, see: Lazar D (2003) J. theor. Biol. 220:469-503 pubmedID: 12623282 ; Jablonsky J and Lazar D, 2008 Biophys J, 94: 2725-2736 pubmedID: 18178650 and Jablonsky, Susila and Lazar, 2008, DOI: 10.1093/bioinformatics/btn530 pubmedID: 18845578 ).
In this model the hypothetic cooperation in the water splitting is considered as the cross-backward-oxidation of the P680 (in the PSII which is already in the S2-state) by [YZoxS1] (in the PSII in which the S1-S2 transition is not finished). The cooperation (between compartment1 = 1st PSII and compartment2 = 2nd PSII) is the best explanation of the second turnover of PSII induced by short flashes which is available now. We concluded that the double turnover of the PSII induced by short flashes is caused either by the cooperation in the water splitting or our knowledge of the main pathway of the electron transport through the PSII is incomplete and besides D1-Y161, other cofactor which enables oxidation of the special chlorophyll pair (P680), e.g., L-Y34, must be considered.
The oxygen signal in the model is defined as a maximum of the sum of concentrations of the model forms in the iS3Yp-state (handled in MATLAB). This version of model cannot be used for simulation of the chlorophyll fluorescence because for simplicity the reactions behind the loss of excited state are not considered.
The meaning of the particular letters in the model is as follows: P – P680 (special chlorophyll pair), H – pheophytin, A – QA (the first quinone electron acceptor), B – QB (the second quinone electron acceptor), PQ – oxidized plastoquinone molecules in the PQ pool, PQH – reduced and protonated PQ molecules in the PQ pool, Y/Yp – reduced/oxidized state of tyrosine 161-D1, YD/YDox – reduced/oxidized state of tyrosine 160-D2, Sn (n = 0, 1, 2, 3) – the S-states of oxygen evolving complex (OEC), iSn (n = 0, 1, 2, 3) – the intermediate S-states of OEC.
All reactions describing electron transport through PSII entered into the model are assumed to be first order reactions with respect to one reactant and are defined as mass action reactions. Cooperation between photosystem II within dimer in the water splitting is described by the second order kinetics. This approach shows that the second order kinetics used for description of oxidation of the tyrosine D1-Y161 in the multi-units PSII model can be in this case justified.
two compartments => two photosystems II connected by cooperation in the water splitting
initial conditions:
S1=100%,
YDox=89%
PHABm = 0.25
PHAB = 0.75
list of reactions (compartments 1 and 2):
R1-R144 ... excitation
R145- R180... charge separation_open
R181- R216... charge separation_closed
R217-R324 ... charge stabilisation
R325-R360 ... recombination PpHm (P680+pheophytin-)
R361-R396... recombination PpAm (P680+QA-)
R397-R399 ... recombination S2Am (S2-state of OEC and QA-)
R400-R471 ... electron transfer from QA to QB
R472-R543 ... electron transfer from QA to QB-
R544-R687 ... exchange of double reduced QB by free plastoquinone molecule from the PQ pool
R688 ... Ox/red PQ and PQH
R689-R700 ... reduction of Pp by Yz in S0
R701-R712 ... reduction of Pp by Yz in S1
R713-R724 ... reduction of Pp by Yz in S2
R725-R736 ... reduction of Pp by Yz in S3
R737-R784 ... formation of the intermediated S-states iS0,1,2, 3
R785-R832 ... electron donation from OEC to YZox during the S0->S1, S1->S2, S2->S3, S3->S0 transitions (Kok cycle)
R833-R850 ... YD oxidation by S3/S2 state of OEC; YDox reduction by S0 state of OEC
R1701-R1750 ... cooperation between 1st and 2nd PSII

66. R66_1_1: iS1YpPHAmBm_1_1 [compartment_1_1] <=> iS1YpPeHAmBm_1_1 [compartment_1_1]
   rate = k1_66 * iS1YpPHAmBm_1_1 - k2_66 * iS1YpPeHAmBm_1_1
   with k1_66 = 1.2e+06, k2_66 = 5e+08
67. R67_1_1: S2YPHAmBm_1_1 [compartment_1_1] <=> S2YPeHAmBm_1_1 [compartment_1_1]
   rate = k1_67 * S2YPHAmBm_1_1 - k2_67 * S2YPeHAmBm_1_1
   with k1_67 = 1.2e+06, k2_67 = 5e+08
68. R68_1_1: S2YpPHAmBm_1_1 [compartment_1_1] <=> S2YpPeHAmBm_1_1 [compartment_1_1]
   rate = k1_68 * S2YpPHAmBm_1_1 - k2_68 * S2YpPeHAmBm_1_1
   with k1_68 = 1.2e+06, k2_68 = 5e+08
69. R69_1_1: iS2YpPHAmBm_1_1 [compartment_1_1] <=> iS2YpPeHAmBm_1_1 [compartment_1_1]
   rate = k1_69 * iS2YpPHAmBm_1_1 - k2_69 * iS2YpPeHAmBm_1_1
   with k1_69 = 1.2e+06, k2_69 = 5e+08
70. R70_1_1: S3YPHAmBm_1_1 [compartment_1_1] <=> S3YPeHAmBm_1_1 [compartment_1_1]
   rate = k1_70 * S3YPHAmBm_1_1 - k2_70 * S3YPeHAmBm_1_1
   with k1_70 = 1.2e+06, k2_70 = 5e+08
71. R71_1_1: S3YpPHAmBm_1_1 [compartment_1_1] <=> S3YpPeHAmBm_1_1 [compartment_1_1]
   rate = k1_71 * S3YpPHAmBm_1_1 - k2_71 * S3YpPeHAmBm_1_1
   with k1_71 = 1.2e+06, k2_71 = 5e+08
72. R72_1_1: iS3YpPHAmBm_1_1 [compartment_1_1] <=> iS3YpPeHAmBm_1_1 [compartment_1_1]
   rate = k1_72 * iS3YpPHAmBm_1_1 - k2_72 * iS3YpPeHAmBm_1_1
   with k1_72 = 1.2e+06, k2_72 = 5e+08
73. R73_1_1: S0YPHABmm_1_1 [compartment_1_1] <=> S0YPeHABmm_1_1 [compartment_1_1]
   rate = k1_73 * S0YPHABmm_1_1 - k2_73 * S0YPeHABmm_1_1
   with k1_73 = 1.2e+06, k2_73 = 5e+08
74. R74_1_1: S0YpPHABmm_1_1 [compartment_1_1] <=> S0YpPeHABmm_1_1 [compartment_1_1]
   rate = k1_74 * S0YpPHABmm_1_1 - k2_74 * S0YpPeHABmm_1_1
   with k1_74 = 1.2e+06, k2_74 = 5e+08
75. R75_1_1: iS0YpPHABmm_1_1 [compartment_1_1] <=> iS0YpPeHABmm_1_1 [compartment_1_1]
   rate = k1_75 * iS0YpPHABmm_1_1 - k2_75 * iS0YpPeHABmm_1_1
   with k1_75 = 1.2e+06, k2_75 = 5e+08
76. R76_1_1: S1YPHABmm_1_1 [compartment_1_1] <=> S1YPeHABmm_1_1 [compartment_1_1]
   rate = k1_76 * S1YPHABmm_1_1 - k2_76 * S1YPeHABmm_1_1
   with k1_76 = 1.2e+06, k2_76 = 5e+08
77. R77_1_1: S1YpPHABmm_1_1 [compartment_1_1] <=> S1YpPeHABmm_1_1 [compartment_1_1]
   rate = k1_77 * S1YpPHABmm_1_1 - k2_77 * S1YpPeHABmm_1_1
   with k1_77 = 1.2e+06, k2_77 = 5e+08
78. R78_1_1: iS1YpPHABmm_1_1 [compartment_1_1] <=> iS1YpPeHABmm_1_1 [compartment_1_1]
   rate = k1_78 * iS1YpPHABmm_1_1 - k2_78 * iS1YpPeHABmm_1_1
   with k1_78 = 1.2e+06, k2_78 = 5e+08
79. R79_1_1: S2YPHABmm_1_1 [compartment_1_1] <=> S2YPeHABmm_1_1 [compartment_1_1]
   rate = k1_79 * S2YPHABmm_1_1 - k2_79 * S2YPeHABmm_1_1
   with k1_79 = 1.2e+06, k2_79 = 5e+08
80. R80_1_1: S2YpPHABmm_1_1 [compartment_1_1] <=> S2YpPeHABmm_1_1 [compartment_1_1]
   rate = k1_80 * S2YpPHABmm_1_1 - k2_80 * S2YpPeHABmm_1_1
   with k1_80 = 1.2e+06, k2_80 = 5e+08
81. R81_1_1: iS2YpPHABmm_1_1 [compartment_1_1] <=> iS2YpPeHABmm_1_1 [compartment_1_1]
   rate = k1_81 * iS2YpPHABmm_1_1 - k2_81 * iS2YpPeHABmm_1_1
   with k1_81 = 1.2e+06, k2_81 = 5e+08
82. R82_1_1: S3YPHABmm_1_1 [compartment_1_1] <=> S3YPeHABmm_1_1 [compartment_1_1]
   rate = k1_82 * S3YPHABmm_1_1 - k2_82 * S3YPeHABmm_1_1
   with k1_82 = 1.2e+06, k2_82 = 5e+08
83. R83_1_1: S3YpPHABmm_1_1 [compartment_1_1] <=> S3YpPeHABmm_1_1 [compartment_1_1]
   rate = k1_83 * S3YpPHABmm_1_1 - k2_83 * S3YpPeHABmm_1_1
   with k1_83 = 1.2e+06, k2_83 = 5e+08
84. R84_1_1: iS3YpPHABmm_1_1 [compartment_1_1] <=> iS3YpPeHABmm_1_1 [compartment_1_1]
   rate = k1_84 * iS3YpPHABmm_1_1 - k2_84 * iS3YpPeHABmm_1_1
   with k1_84 = 1.2e+06, k2_84 = 5e+08
85. R85_1_1: S0YPHmAmBm_1_1 [compartment_1_1] <=> S0YPeHmAmBm_1_1 [compartment_1_1]
   rate = k1_85 * S0YPHmAmBm_1_1 - k2_85 * S0YPeHmAmBm_1_1
   with k1_85 = 1.2e+06, k2_85 = 5e+08
86. R86_1_1: S0YpPHmAmBm_1_1 [compartment_1_1] <=> S0YpPeHmAmBm_1_1 [compartment_1_1]
   rate = k1_86 * S0YpPHmAmBm_1_1 - k2_86 * S0YpPeHmAmBm_1_1
   with k1_86 = 1.2e+06, k2_86 = 5e+08
87. R87_1_1: iS0YpPHmAmBm_1_1 [compartment_1_1] <=> iS0YpPeHmAmBm_1_1 [compartment_1_1]
   rate = k1_87 * iS0YpPHmAmBm_1_1 - k2_87 * iS0YpPeHmAmBm_1_1
   with k1_87 = 1.2e+06, k2_87 = 5e+08
88. R88_1_1: S1YPHmAmBm_1_1 [compartment_1_1] <=> S1YPeHmAmBm_1_1 [compartment_1_1]
   rate = k1_88 * S1YPHmAmBm_1_1 - k2_88 * S1YPeHmAmBm_1_1
   with k1_88 = 1.2e+06, k2_88 = 5e+08
89. R89_1_1: S1YpPHmAmBm_1_1 [compartment_1_1] <=> S1YpPeHmAmBm_1_1 [compartment_1_1]
   rate = k1_89 * S1YpPHmAmBm_1_1 - k2_89 * S1YpPeHmAmBm_1_1
   with k1_89 = 1.2e+06, k2_89 = 5e+08
90. R90_1_1: iS1YpPHmAmBm_1_1 [compartment_1_1] <=> iS1YpPeHmAmBm_1_1 [compartment_1_1]
   rate = k1_90 * iS1YpPHmAmBm_1_1 - k2_90 * iS1YpPeHmAmBm_1_1
   with k1_90 = 1.2e+06, k2_90 = 5e+08
91. R91_1_1: S2YPHmAmBm_1_1 [compartment_1_1] <=> S2YPeHmAmBm_1_1 [compartment_1_1]
   rate = k1_91 * S2YPHmAmBm_1_1 - k2_91 * S2YPeHmAmBm_1_1
   with k1_91 = 1.2e+06, k2_91 = 5e+08
92. R92_1_1: S2YpPHmAmBm_1_1 [compartment_1_1] <=> S2YpPeHmAmBm_1_1 [compartment_1_1]
   rate = k1_92 * S2YpPHmAmBm_1_1 - k2_92 * S2YpPeHmAmBm_1_1
   with k1_92 = 1.2e+06, k2_92 = 5e+08
93. R93_1_1: iS2YpPHmAmBm_1_1 [compartment_1_1] <=> iS2YpPeHmAmBm_1_1 [compartment_1_1]
   rate = k1_93 * iS2YpPHmAmBm_1_1 - k2_93 * iS2YpPeHmAmBm_1_1
   with k1_93 = 1.2e+06, k2_93 = 5e+08
94. R94_1_1: S3YPHmAmBm_1_1 [compartment_1_1] <=> S3YPeHmAmBm_1_1 [compartment_1_1]
   rate = k1_94 * S3YPHmAmBm_1_1 - k2_94 * S3YPeHmAmBm_1_1
   with k1_94 = 1.2e+06, k2_94 = 5e+08
95. R95_1_1: S3YpPHmAmBm_1_1 [compartment_1_1] <=> S3YpPeHmAmBm_1_1 [compartment_1_1]
   rate = k1_95 * S3YpPHmAmBm_1_1 - k2_95 * S3YpPeHmAmBm_1_1
   with k1_95 = 1.2e+06, k2_95 = 5e+08
96. R96_1_1: iS3YpPHmAmBm_1_1 [compartment_1_1] <=> iS3YpPeHmAmBm_1_1 [compartment_1_1]
   rate = k1_96 * iS3YpPHmAmBm_1_1 - k2_96 * iS3YpPeHmAmBm_1_1
   with k1_96 = 1.2e+06, k2_96 = 5e+08
97. R97_1_1: S0YPHmABmm_1_1 [compartment_1_1] <=> S0YPeHmABmm_1_1 [compartment_1_1]
   rate = k1_97 * S0YPHmABmm_1_1 - k2_97 * S0YPeHmABmm_1_1
   with k1_97 = 1.2e+06, k2_97 = 5e+08
98. R98_1_1: S0YpPHmABmm_1_1 [compartment_1_1] <=> S0YpPeHmABmm_1_1 [compartment_1_1]
   rate = k1_98 * S0YpPHmABmm_1_1 - k2_98 * S0YpPeHmABmm_1_1
   with k1_98 = 1.2e+06, k2_98 = 5e+08
99. R99_1_1: iS0YpPHmABmm_1_1 [compartment_1_1] <=> iS0YpPeHmABmm_1_1 [compartment_1_1]
   rate = k1_99 * iS0YpPHmABmm_1_1 - k2_99 * iS0YpPeHmABmm_1_1
   with k1_99 = 1.2e+06, k2_99 = 5e+08
100. R100_1_1: S1YPHmABmm_1_1 [compartment_1_1] <=> S1YPeHmABmm_1_1 [compartment_1_1]
   rate = k1_100 * S1YPHmABmm_1_1 - k2_100 * S1YPeHmABmm_1_1
   with k1_100 = 1.2e+06, k2_100 = 5e+08
101. R101_1_1: S1YpPHmABmm_1_1 [compartment_1_1] <=> S1YpPeHmABmm_1_1 [compartment_1_1]
   rate = k1_101 * S1YpPHmABmm_1_1 - k2_101 * S1YpPeHmABmm_1_1
   with k1_101 = 1.2e+06, k2_101 = 5e+08
102. R102_1_1: iS1YpPHmABmm_1_1 [compartment_1_1] <=> iS1YpPeHmABmm_1_1 [compartment_1_1]
   rate = k1_102 * iS1YpPHmABmm_1_1 - k2_102 * iS1YpPeHmABmm_1_1
   with k1_102 = 1.2e+06, k2_102 = 5e+08
103. R103_1_1: S2YPHmABmm_1_1 [compartment_1_1] <=> S2YPeHmABmm_1_1 [compartment_1_1]
   rate = k1_103 * S2YPHmABmm_1_1 - k2_103 * S2YPeHmABmm_1_1
   with k1_103 = 1.2e+06, k2_103 = 5e+08
104. R104_1_1: S2YpPHmABmm_1_1 [compartment_1_1] <=> S2YpPeHmABmm_1_1 [compartment_1_1]
   rate = k1_104 * S2YpPHmABmm_1_1 - k2_104 * S2YpPeHmABmm_1_1
   with k1_104 = 1.2e+06, k2_104 = 5e+08
105. R105_1_1: iS2YpPHmABmm_1_1 [compartment_1_1] <=> iS2YpPeHmABmm_1_1 [compartment_1_1]
   rate = k1_105 * iS2YpPHmABmm_1_1 - k2_105 * iS2YpPeHmABmm_1_1
   with k1_105 = 1.2e+06, k2_105 = 5e+08
106. R106_1_1: S3YPHmABmm_1_1 [compartment_1_1] <=> S3YPeHmABmm_1_1 [compartment_1_1]
   rate = k1_106 * S3YPHmABmm_1_1 - k2_106 * S3YPeHmABmm_1_1
   with k1_106 = 1.2e+06, k2_106 = 5e+08
107. R107_1_1: S3YpPHmABmm_1_1 [compartment_1_1] <=> S3YpPeHmABmm_1_1 [compartment_1_1]
   rate = k1_107 * S3YpPHmABmm_1_1 - k2_107 * S3YpPeHmABmm_1_1
   with k1_107 = 1.2e+06, k2_107 = 5e+08
108. R108_1_1: iS3YpPHmABmm_1_1 [compartment_1_1] <=> iS3YpPeHmABmm_1_1 [compartment_1_1]
   rate = k1_108 * iS3YpPHmABmm_1_1 - k2_108 * iS3YpPeHmABmm_1_1
   with k1_108 = 1.2e+06, k2_108 = 5e+08
109. R109_1_1: S0YPHAmBmm_1_1 [compartment_1_1] <=> S0YPeHAmBmm_1_1 [compartment_1_1]
   rate = k1_109 * S0YPHAmBmm_1_1 - k2_109 * S0YPeHAmBmm_1_1
   with k1_109 = 1.2e+06, k2_109 = 5e+08
110. R110_1_1: S0YpPHAmBmm_1_1 [compartment_1_1] <=> S0YpPeHAmBmm_1_1 [compartment_1_1]
   rate = k1_110 * S0YpPHAmBmm_1_1 - k2_110 * S0YpPeHAmBmm_1_1
   with k1_110 = 1.2e+06, k2_110 = 5e+08
111. R111_1_1: iS0YpPHAmBmm_1_1 [compartment_1_1] <=> iS0YpPeHAmBmm_1_1 [compartment_1_1]
   rate = k1_111 * iS0YpPHAmBmm_1_1 - k2_111 * iS0YpPeHAmBmm_1_1
   with k1_111 = 1.2e+06, k2_111 = 5e+08
112. R112_1_1: S1YPHAmBmm_1_1 [compartment_1_1] <=> S1YPeHAmBmm_1_1 [compartment_1_1]
   rate = k1_112 * S1YPHAmBmm_1_1 - k2_112 * S1YPeHAmBmm_1_1
   with k1_112 = 1.2e+06, k2_112 = 5e+08
113. R113_1_1: S1YpPHAmBmm_1_1 [compartment_1_1] <=> S1YpPeHAmBmm_1_1 [compartment_1_1]
   rate = k1_113 * S1YpPHAmBmm_1_1 - k2_113 * S1YpPeHAmBmm_1_1
   with k1_113 = 1.2e+06, k2_113 = 5e+08
114. R114_1_1: iS1YpPHAmBmm_1_1 [compartment_1_1] <=> iS1YpPeHAmBmm_1_1 [compartment_1_1]
   rate = k1_114 * iS1YpPHAmBmm_1_1 - k2_114 * iS1YpPeHAmBmm_1_1
   with k1_114 = 1.2e+06, k2_114 = 5e+08
115. R115_1_1: S2YPHAmBmm_1_1 [compartment_1_1] <=> S2YPeHAmBmm_1_1 [compartment_1_1]
   rate = k1_115 * S2YPHAmBmm_1_1 - k2_115 * S2YPeHAmBmm_1_1
   with k1_115 = 1.2e+06, k2_115 = 5e+08
116. R116_1_1: S2YpPHAmBmm_1_1 [compartment_1_1] <=> S2YpPeHAmBmm_1_1 [compartment_1_1]
   rate = k1_116 * S2YpPHAmBmm_1_1 - k2_116 * S2YpPeHAmBmm_1_1
   with k1_116 = 1.2e+06, k2_116 = 5e+08
117. R117_1_1: iS2YpPHAmBmm_1_1 [compartment_1_1] <=> iS2YpPeHAmBmm_1_1 [compartment_1_1]
   rate = k1_117 * iS2YpPHAmBmm_1_1 - k2_117 * iS2YpPeHAmBmm_1_1
   with k1_117 = 1.2e+06, k2_117 = 5e+08
118. R118_1_1: S3YPHAmBmm_1_1 [compartment_1_1] <=> S3YPeHAmBmm_1_1 [compartment_1_1]
   rate = k1_118 * S3YPHAmBmm_1_1 - k2_118 * S3YPeHAmBmm_1_1
   with k1_118 = 1.2e+06, k2_118 = 5e+08
119. R119_1_1: S3YpPHAmBmm_1_1 [compartment_1_1] <=> S3YpPeHAmBmm_1_1 [compartment_1_1]
   rate = k1_119 * S3YpPHAmBmm_1_1 - k2_119 * S3YpPeHAmBmm_1_1
   with k1_119 = 1.2e+06, k2_119 = 5e+08
120. R120_1_1: iS3YpPHAmBmm_1_1 [compartment_1_1] <=> iS3YpPeHAmBmm_1_1 [compartment_1_1]
   rate = k1_120 * iS3YpPHAmBmm_1_1 - k2_120 * iS3YpPeHAmBmm_1_1
   with k1_120 = 1.2e+06, k2_120 = 5e+08
121. R121_1_1: S0YPHmAmBmm_1_1 [compartment_1_1] <=> S0YPeHmAmBmm_1_1 [compartment_1_1]
   rate = k1_121 * S0YPHmAmBmm_1_1 - k2_121 * S0YPeHmAmBmm_1_1
   with k1_121 = 1.2e+06, k2_121 = 5e+08
122. R122_1_1: S0YpPHmAmBmm_1_1 [compartment_1_1] <=> S0YpPeHmAmBmm_1_1 [compartment_1_1]
   rate = k1_122 * S0YpPHmAmBmm_1_1 - k2_122 * S0YpPeHmAmBmm_1_1
   with k1_122 = 1.2e+06, k2_122 = 5e+08
123. R123_1_1: iS0YpPHmAmBmm_1_1 [compartment_1_1] <=> iS0YpPeHmAmBmm_1_1 [compartment_1_1]
   rate = k1_123 * iS0YpPHmAmBmm_1_1 - k2_123 * iS0YpPeHmAmBmm_1_1
   with k1_123 = 1.2e+06, k2_123 = 5e+08
124. R124_1_1: S1YPHmAmBmm_1_1 [compartment_1_1] <=> S1YPeHmAmBmm_1_1 [compartment_1_1]
   rate = k1_124 * S1YPHmAmBmm_1_1 - k2_124 * S1YPeHmAmBmm_1_1
   with k1_124 = 1.2e+06, k2_124 = 5e+08
125. R125_1_1: S1YpPHmAmBmm_1_1 [compartment_1_1] <=> S1YpPeHmAmBmm_1_1 [compartment_1_1]
   rate = k1_125 * S1YpPHmAmBmm_1_1 - k2_125 * S1YpPeHmAmBmm_1_1
   with k1_125 = 1.2e+06, k2_125 = 5e+08
126. R126_1_1: iS1YpPHmAmBmm_1_1 [compartment_1_1] <=> iS1YpPeHmAmBmm_1_1 [compartment_1_1]
   rate = k1_126 * iS1YpPHmAmBmm_1_1 - k2_126 * iS1YpPeHmAmBmm_1_1
   with k1_126 = 1.2e+06, k2_126 = 5e+08
127. R127_1_1: S2YPHmAmBmm_1_1 [compartment_1_1] <=> S2YPeHmAmBmm_1_1 [compartment_1_1]
   rate = k1_127 * S2YPHmAmBmm_1_1 - k2_127 * S2YPeHmAmBmm_1_1
   with k1_127 = 1.2e+06, k2_127 = 5e+08
128. R128_1_1: S2YpPHmAmBmm_1_1 [compartment_1_1] <=> S2YpPeHmAmBmm_1_1 [compartment_1_1]
   rate = k1_128 * S2YpPHmAmBmm_1_1 - k2_128 * S2YpPeHmAmBmm_1_1
   with k1_128 = 1.2e+06, k2_128 = 5e+08
129. R129_1_1: iS2YpPHmAmBmm_1_1 [compartment_1_1] <=> iS2YpPeHmAmBmm_1_1 [compartment_1_1]
   rate = k1_129 * iS2YpPHmAmBmm_1_1 - k2_129 * iS2YpPeHmAmBmm_1_1
   with k1_129 = 1.2e+06, k2_129 = 5e+08
130. R130_1_1: S3YPHmAmBmm_1_1 [compartment_1_1] <=> S3YPeHmAmBmm_1_1 [compartment_1_1]
   rate = k1_130 * S3YPHmAmBmm_1_1 - k2_130 * S3YPeHmAmBmm_1_1
   with k1_130 = 1.2e+06, k2_130 = 5e+08
131. R131_1_1: S3YpPHmAmBmm_1_1 [compartment_1_1] <=> S3YpPeHmAmBmm_1_1 [compartment_1_1]
   rate = k1_131 * S3YpPHmAmBmm_1_1 - k2_131 * S3YpPeHmAmBmm_1_1
   with k1_131 = 1.2e+06, k2_131 = 5e+08
132. R132_1_1: iS3YpPHmAmBmm_1_1 [compartment_1_1] <=> iS3YpPeHmAmBmm_1_1 [compartment_1_1]
   rate = k1_132 * iS3YpPHmAmBmm_1_1 - k2_132 * iS3YpPeHmAmBmm_1_1
   with k1_132 = 1.2e+06, k2_132 = 5e+08
133. R133_1_1: S0YPHABm_1_1 [compartment_1_1] <=> S0YPeHABm_1_1 [compartment_1_1]
   rate = k1_133 * S0YPHABm_1_1 - k2_133 * S0YPeHABm_1_1
   with k1_133 = 1.2e+06, k2_133 = 5e+08
134. R134_1_1: S0YpPHABm_1_1 [compartment_1_1] <=> S0YpPeHABm_1_1 [compartment_1_1]
   rate = k1_134 * S0YpPHABm_1_1 - k2_134 * S0YpPeHABm_1_1
   with k1_134 = 1.2e+06, k2_134 = 5e+08
135. R135_1_1: iS0YpPHABm_1_1 [compartment_1_1] <=> iS0YpPeHABm_1_1 [compartment_1_1]
   rate = k1_135 * iS0YpPHABm_1_1 - k2_135 * iS0YpPeHABm_1_1
   with k1_135 = 1.2e+06, k2_135 = 5e+08
136. R136_1_1: S1YPHABm_1_1 [compartment_1_1] <=> S1YPeHABm_1_1 [compartment_1_1]
   rate = k1_136 * S1YPHABm_1_1 - k2_136 * S1YPeHABm_1_1
   with k1_136 = 1.2e+06, k2_136 = 5e+08
137. R137_1_1: S1YpPHABm_1_1 [compartment_1_1] <=> S1YpPeHABm_1_1 [compartment_1_1]
   rate = k1_137 * S1YpPHABm_1_1 - k2_137 * S1YpPeHABm_1_1
   with k1_137 = 1.2e+06, k2_137 = 5e+08
138. R138_1_1: iS1YpPHABm_1_1 [compartment_1_1] <=> iS1YpPeHABm_1_1 [compartment_1_1]
   rate = k1_138 * iS1YpPHABm_1_1 - k2_138 * iS1YpPeHABm_1_1
   with k1_138 = 1.2e+06, k2_138 = 5e+08
139. R139_1_1: S2YPHABm_1_1 [compartment_1_1] <=> S2YPeHABm_1_1 [compartment_1_1]
   rate = k1_139 * S2YPHABm_1_1 - k2_139 * S2YPeHABm_1_1
   with k1_139 = 1.2e+06, k2_139 = 5e+08
140. R140_1_1: S2YpPHABm_1_1 [compartment_1_1] <=> S2YpPeHABm_1_1 [compartment_1_1]
   rate = k1_140 * S2YpPHABm_1_1 - k2_140 * S2YpPeHABm_1_1
   with k1_140 = 1.2e+06, k2_140 = 5e+08
141. R141_1_1: iS2YpPHABm_1_1 [compartment_1_1] <=> iS2YpPeHABm_1_1 [compartment_1_1]
   rate = k1_141 * iS2YpPHABm_1_1 - k2_141 * iS2YpPeHABm_1_1
   with k1_141 = 1.2e+06, k2_141 = 5e+08
142. R142_1_1: S3YPHABm_1_1 [compartment_1_1] <=> S3YPeHABm_1_1 [compartment_1_1]
   rate = k1_142 * S3YPHABm_1_1 - k2_142 * S3YPeHABm_1_1
   with k1_142 = 1.2e+06, k2_142 = 5e+08
143. R143_1_1: S3YpPHABm_1_1 [compartment_1_1] <=> S3YpPeHABm_1_1 [compartment_1_1]
   rate = k1_143 * S3YpPHABm_1_1 - k2_143 * S3YpPeHABm_1_1
   with k1_143 = 1.2e+06, k2_143 = 5e+08
144. R144_1_1: iS3YpPHABm_1_1 [compartment_1_1] <=> iS3YpPeHABm_1_1 [compartment_1_1]
   rate = k1_144 * iS3YpPHABm_1_1 - k2_144 * iS3YpPeHABm_1_1
   with k1_144 = 1.2e+06, k2_144 = 5e+08
145. R145_1_1: S0YPeHAB_1_1 [compartment_1_1] <=> S0YPpHmAB_1_1 [compartment_1_1]
   rate = k1_145 * S0YPeHAB_1_1 - k2_145 * S0YPpHmAB_1_1
   with k1_145 = 3e+09, k2_145 = 3e+08
146. R146_1_1: S0YpPeHAB_1_1 [compartment_1_1] <=> S0YpPpHmAB_1_1 [compartment_1_1]
   rate = k1_146 * S0YpPeHAB_1_1 - k2_146 * S0YpPpHmAB_1_1
   with k1_146 = 3e+09, k2_146 = 3e+08
147. R147_1_1: iS0YpPeHAB_1_1 [compartment_1_1] <=> iS0YpPpHmAB_1_1 [compartment_1_1]
   rate = k1_147 * iS0YpPeHAB_1_1 - k2_147 * iS0YpPpHmAB_1_1
   with k1_147 = 3e+09, k2_147 = 3e+08
148. R148_1_1: S1YPeHAB_1_1 [compartment_1_1] <=> S1YPpHmAB_1_1 [compartment_1_1]
   rate = k1_148 * S1YPeHAB_1_1 - k2_148 * S1YPpHmAB_1_1
   with k1_148 = 3e+09, k2_148 = 3e+08
149. R149_1_1: S1YpPeHAB_1_1 [compartment_1_1] <=> S1YpPpHmAB_1_1 [compartment_1_1]
   rate = k1_149 * S1YpPeHAB_1_1 - k2_149 * S1YpPpHmAB_1_1
   with k1_149 = 3e+09, k2_149 = 3e+08
150. R150_1_1: iS1YpPeHAB_1_1 [compartment_1_1] <=> iS1YpPpHmAB_1_1 [compartment_1_1]
   rate = k1_150 * iS1YpPeHAB_1_1 - k2_150 * iS1YpPpHmAB_1_1
   with k1_150 = 3e+09, k2_150 = 3e+08
151. R151_1_1: S2YPeHAB_1_1 [compartment_1_1] <=> S2YPpHmAB_1_1 [compartment_1_1]
   rate = k1_151 * S2YPeHAB_1_1 - k2_151 * S2YPpHmAB_1_1
   with k1_151 = 3e+09, k2_151 = 3e+08
152. R152_1_1: S2YpPeHAB_1_1 [compartment_1_1] <=> S2YpPpHmAB_1_1 [compartment_1_1]
   rate = k1_152 * S2YpPeHAB_1_1 - k2_152 * S2YpPpHmAB_1_1
   with k1_152 = 3e+09, k2_152 = 3e+08
153. R153_1_1: iS2YpPeHAB_1_1 [compartment_1_1] <=> iS2YpPpHmAB_1_1 [compartment_1_1]
   rate = k1_153 * iS2YpPeHAB_1_1 - k2_153 * iS2YpPpHmAB_1_1
   with k1_153 = 3e+09, k2_153 = 3e+08
154. R154_1_1: S3YPeHAB_1_1 [compartment_1_1] <=> S3YPpHmAB_1_1 [compartment_1_1]
   rate = k1_154 * S3YPeHAB_1_1 - k2_154 * S3YPpHmAB_1_1
   with k1_154 = 3e+09, k2_154 = 3e+08
155. R155_1_1: S3YpPeHAB_1_1 [compartment_1_1] <=> S3YpPpHmAB_1_1 [compartment_1_1]
   rate = k1_155 * S3YpPeHAB_1_1 - k2_155 * S3YpPpHmAB_1_1
   with k1_155 = 3e+09, k2_155 = 3e+08
156. R156_1_1: iS3YpPeHAB_1_1 [compartment_1_1] <=> iS3YpPpHmAB_1_1 [compartment_1_1]
   rate = k1_156 * iS3YpPeHAB_1_1 - k2_156 * iS3YpPpHmAB_1_1
   with k1_156 = 3e+09, k2_156 = 3e+08
157. R157_1_1: S0YPeHABm_1_1 [compartment_1_1] <=> S0YPpHmABm_1_1 [compartment_1_1]
   rate = k1_157 * S0YPeHABm_1_1 - k2_157 * S0YPpHmABm_1_1
   with k1_157 = 3e+09, k2_157 = 3e+08
158. R158_1_1: S0YpPeHABm_1_1 [compartment_1_1] <=> S0YpPpHmABm_1_1 [compartment_1_1]
   rate = k1_158 * S0YpPeHABm_1_1 - k2_158 * S0YpPpHmABm_1_1
   with k1_158 = 3e+09, k2_158 = 3e+08
159. R159_1_1: iS0YpPeHABm_1_1 [compartment_1_1] <=> iS0YpPpHmABm_1_1 [compartment_1_1]
   rate = k1_159 * iS0YpPeHABm_1_1 - k2_159 * iS0YpPpHmABm_1_1
   with k1_159 = 3e+09, k2_159 = 3e+08
160. R160_1_1: S1YPeHABm_1_1 [compartment_1_1] <=> S1YPpHmABm_1_1 [compartment_1_1]
   rate = k1_160 * S1YPeHABm_1_1 - k2_160 * S1YPpHmABm_1_1
   with k1_160 = 3e+09, k2_160 = 3e+08
161. R161_1_1: S1YpPeHABm_1_1 [compartment_1_1] <=> S1YpPpHmABm_1_1 [compartment_1_1]
   rate = k1_161 * S1YpPeHABm_1_1 - k2_161 * S1YpPpHmABm_1_1
   with k1_161 = 3e+09, k2_161 = 3e+08
162. R162_1_1: iS1YpPeHABm_1_1 [compartment_1_1] <=> iS1YpPpHmABm_1_1 [compartment_1_1]
   rate = k1_162 * iS1YpPeHABm_1_1 - k2_162 * iS1YpPpHmABm_1_1
   with k1_162 = 3e+09, k2_162 = 3e+08
163. R163_1_1: S2YPeHABm_1_1 [compartment_1_1] <=> S2YPpHmABm_1_1 [compartment_1_1]
   rate = k1_163 * S2YPeHABm_1_1 - k2_163 * S2YPpHmABm_1_1
   with k1_163 = 3e+09, k2_163 = 3e+08
164. R164_1_1: S2YpPeHABm_1_1 [compartment_1_1] <=> S2YpPpHmABm_1_1 [compartment_1_1]
   rate = k1_164 * S2YpPeHABm_1_1 - k2_164 * S2YpPpHmABm_1_1
   with k1_164 = 3e+09, k2_164 = 3e+08
165. R165_1_1: iS2YpPeHABm_1_1 [compartment_1_1] <=> iS2YpPpHmABm_1_1 [compartment_1_1]
   rate = k1_165 * iS2YpPeHABm_1_1 - k2_165 * iS2YpPpHmABm_1_1
   with k1_165 = 3e+09, k2_165 = 3e+08
166. R166_1_1: S3YPeHABm_1_1 [compartment_1_1] <=> S3YPpHmABm_1_1 [compartment_1_1]
   rate = k1_166 * S3YPeHABm_1_1 - k2_166 * S3YPpHmABm_1_1
   with k1_166 = 3e+09, k2_166 = 3e+08
167. R167_1_1: S3YpPeHABm_1_1 [compartment_1_1] <=> S3YpPpHmABm_1_1 [compartment_1_1]
   rate = k1_167 * S3YpPeHABm_1_1 - k2_167 * S3YpPpHmABm_1_1
   with k1_167 = 3e+09, k2_167 = 3e+08
168. R168_1_1: iS3YpPeHABm_1_1 [compartment_1_1] <=> iS3YpPpHmABm_1_1 [compartment_1_1]
   rate = k1_168 * iS3YpPeHABm_1_1 - k2_168 * iS3YpPpHmABm_1_1
   with k1_168 = 3e+09, k2_168 = 3e+08
169. R169_1_1: S0YPeHABmm_1_1 [compartment_1_1] <=> S0YPpHmABmm_1_1 [compartment_1_1]
   rate = k1_169 * S0YPeHABmm_1_1 - k2_169 * S0YPpHmABmm_1_1
   with k1_169 = 3e+09, k2_169 = 3e+08
170. R170_1_1: S0YpPeHABmm_1_1 [compartment_1_1] <=> S0YpPpHmABmm_1_1 [compartment_1_1]
   rate = k1_170 * S0YpPeHABmm_1_1 - k2_170 * S0YpPpHmABmm_1_1
   with k1_170 = 3e+09, k2_170 = 3e+08
171. R171_1_1: iS0YpPeHABmm_1_1 [compartment_1_1] <=> iS0YpPpHmABmm_1_1 [compartment_1_1]
   rate = k1_171 * iS0YpPeHABmm_1_1 - k2_171 * iS0YpPpHmABmm_1_1
   with k1_171 = 3e+09, k2_171 = 3e+08
172. R172_1_1: S1YPeHABmm_1_1 [compartment_1_1] <=> S1YPpHmABmm_1_1 [compartment_1_1]
   rate = k1_172 * S1YPeHABmm_1_1 - k2_172 * S1YPpHmABmm_1_1
   with k1_172 = 3e+09, k2_172 = 3e+08
173. R173_1_1: S1YpPeHABmm_1_1 [compartment_1_1] <=> S1YpPpHmABmm_1_1 [compartment_1_1]
   rate = k1_173 * S1YpPeHABmm_1_1 - k2_173 * S1YpPpHmABmm_1_1
   with k1_173 = 3e+09, k2_173 = 3e+08
174. R174_1_1: iS1YpPeHABmm_1_1 [compartment_1_1] <=> iS1YpPpHmABmm_1_1 [compartment_1_1]
   rate = k1_174 * iS1YpPeHABmm_1_1 - k2_174 * iS1YpPpHmABmm_1_1
   with k1_174 = 3e+09, k2_174 = 3e+08
175. R175_1_1: S2YPeHABmm_1_1 [compartment_1_1] <=> S2YPpHmABmm_1_1 [compartment_1_1]
   rate = k1_175 * S2YPeHABmm_1_1 - k2_175 * S2YPpHmABmm_1_1
   with k1_175 = 3e+09, k2_175 = 3e+08
176. R176_1_1: S2YpPeHABmm_1_1 [compartment_1_1] <=> S2YpPpHmABmm_1_1 [compartment_1_1]
   rate = k1_176 * S2YpPeHABmm_1_1 - k2_176 * S2YpPpHmABmm_1_1
   with k1_176 = 3e+09, k2_176 = 3e+08
177. R177_1_1: iS2YpPeHABmm_1_1 [compartment_1_1] <=> iS2YpPpHmABmm_1_1 [compartment_1_1]
   rate = k1_177 * iS2YpPeHABmm_1_1 - k2_177 * iS2YpPpHmABmm_1_1
   with k1_177 = 3e+09, k2_177 = 3e+08
178. R178_1_1: S3YPeHABmm_1_1 [compartment_1_1] <=> S3YPpHmABmm_1_1 [compartment_1_1]
   rate = k1_178 * S3YPeHABmm_1_1 - k2_178 * S3YPpHmABmm_1_1
   with k1_178 = 3e+09, k2_178 = 3e+08
179. R179_1_1: S3YpPeHABmm_1_1 [compartment_1_1] <=> S3YpPpHmABmm_1_1 [compartment_1_1]
   rate = k1_179 * S3YpPeHABmm_1_1 - k2_179 * S3YpPpHmABmm_1_1
   with k1_179 = 3e+09, k2_179 = 3e+08
180. R180_1_1: iS3YpPeHABmm_1_1 [compartment_1_1] <=> iS3YpPpHmABmm_1_1 [compartment_1_1]
   rate = k1_180 * iS3YpPeHABmm_1_1 - k2_180 * iS3YpPpHmABmm_1_1
   with k1_180 = 3e+09, k2_180 = 3e+08
181. R181_1_1: S0YPeHAmB_1_1 [compartment_1_1] <=> S0YPpHmAmB_1_1 [compartment_1_1]
   rate = k1_181 * S0YPeHAmB_1_1 - k2_181 * S0YPpHmAmB_1_1
   with k1_181 = 4.8e+08, k2_181 = 3.4e+08
182. R182_1_1: S0YpPeHAmB_1_1 [compartment_1_1] <=> S0YpPpHmAmB_1_1 [compartment_1_1]
   rate = k1_182 * S0YpPeHAmB_1_1 - k2_182 * S0YpPpHmAmB_1_1
   with k1_182 = 4.8e+08, k2_182 = 3.4e+08
183. R183_1_1: iS0YpPeHAmB_1_1 [compartment_1_1] <=> iS0YpPpHmAmB_1_1 [compartment_1_1]
   rate = k1_183 * iS0YpPeHAmB_1_1 - k2_183 * iS0YpPpHmAmB_1_1
   with k1_183 = 4.8e+08, k2_183 = 3.4e+08
184. R184_1_1: S1YPeHAmB_1_1 [compartment_1_1] <=> S1YPpHmAmB_1_1 [compartment_1_1]
   rate = k1_184 * S1YPeHAmB_1_1 - k2_184 * S1YPpHmAmB_1_1
   with k1_184 = 4.8e+08, k2_184 = 3.4e+08
185. R185_1_1: S1YpPeHAmB_1_1 [compartment_1_1] <=> S1YpPpHmAmB_1_1 [compartment_1_1]
   rate = k1_185 * S1YpPeHAmB_1_1 - k2_185 * S1YpPpHmAmB_1_1
   with k1_185 = 4.8e+08, k2_185 = 3.4e+08
186. R186_1_1: iS1YpPeHAmB_1_1 [compartment_1_1] <=> iS1YpPpHmAmB_1_1 [compartment_1_1]
   rate = k1_186 * iS1YpPeHAmB_1_1 - k2_186 * iS1YpPpHmAmB_1_1
   with k1_186 = 4.8e+08, k2_186 = 3.4e+08
187. R187_1_1: S2YPeHAmB_1_1 [compartment_1_1] <=> S2YPpHmAmB_1_1 [compartment_1_1]
   rate = k1_187 * S2YPeHAmB_1_1 - k2_187 * S2YPpHmAmB_1_1
   with k1_187 = 4.8e+08, k2_187 = 3.4e+08
188. R188_1_1: S2YpPeHAmB_1_1 [compartment_1_1] <=> S2YpPpHmAmB_1_1 [compartment_1_1]
   rate = k1_188 * S2YpPeHAmB_1_1 - k2_188 * S2YpPpHmAmB_1_1
   with k1_188 = 4.8e+08, k2_188 = 3.4e+08
189. R189_1_1: iS2YpPeHAmB_1_1 [compartment_1_1] <=> iS2YpPpHmAmB_1_1 [compartment_1_1]
   rate = k1_189 * iS2YpPeHAmB_1_1 - k2_189 * iS2YpPpHmAmB_1_1
   with k1_189 = 4.8e+08, k2_189 = 3.4e+08
190. R190_1_1: S3YPeHAmB_1_1 [compartment_1_1] <=> S3YPpHmAmB_1_1 [compartment_1_1]
   rate = k1_190 * S3YPeHAmB_1_1 - k2_190 * S3YPpHmAmB_1_1
   with k1_190 = 4.8e+08, k2_190 = 3.4e+08
191. R191_1_1: S3YpPeHAmB_1_1 [compartment_1_1] <=> S3YpPpHmAmB_1_1 [compartment_1_1]
   rate = k1_191 * S3YpPeHAmB_1_1 - k2_191 * S3YpPpHmAmB_1_1
   with k1_191 = 4.8e+08, k2_191 = 3.4e+08
192. R192_1_1: iS3YpPeHAmB_1_1 [compartment_1_1] <=> iS3YpPpHmAmB_1_1 [compartment_1_1]
   rate = k1_192 * iS3YpPeHAmB_1_1 - k2_192 * iS3YpPpHmAmB_1_1
   with k1_192 = 4.8e+08, k2_192 = 3.4e+08
193. R193_1_1: S0YPeHAmBm_1_1 [compartment_1_1] <=> S0YPpHmAmBm_1_1 [compartment_1_1]
   rate = k1_193 * S0YPeHAmBm_1_1 - k2_193 * S0YPpHmAmBm_1_1
   with k1_193 = 4.8e+08, k2_193 = 3.4e+08
194. R194_1_1: S0YpPeHAmBm_1_1 [compartment_1_1] <=> S0YpPpHmAmBm_1_1 [compartment_1_1]
   rate = k1_194 * S0YpPeHAmBm_1_1 - k2_194 * S0YpPpHmAmBm_1_1
   with k1_194 = 4.8e+08, k2_194 = 3.4e+08
195. R195_1_1: iS0YpPeHAmBm_1_1 [compartment_1_1] <=> iS0YpPpHmAmBm_1_1 [compartment_1_1]
   rate = k1_195 * iS0YpPeHAmBm_1_1 - k2_195 * iS0YpPpHmAmBm_1_1
   with k1_195 = 4.8e+08, k2_195 = 3.4e+08
196. R196_1_1: S1YPeHAmBm_1_1 [compartment_1_1] <=> S1YPpHmAmBm_1_1 [compartment_1_1]
   rate = k1_196 * S1YPeHAmBm_1_1 - k2_196 * S1YPpHmAmBm_1_1
   with k1_196 = 4.8e+08, k2_196 = 3.4e+08
197. R197_1_1: S1YpPeHAmBm_1_1 [compartment_1_1] <=> S1YpPpHmAmBm_1_1 [compartment_1_1]
   rate = k1_197 * S1YpPeHAmBm_1_1 - k2_197 * S1YpPpHmAmBm_1_1
   with k1_197 = 4.8e+08, k2_197 = 3.4e+08
198. R198_1_1: iS1YpPeHAmBm_1_1 [compartment_1_1] <=> iS1YpPpHmAmBm_1_1 [compartment_1_1]
   rate = k1_198 * iS1YpPeHAmBm_1_1 - k2_198 * iS1YpPpHmAmBm_1_1
   with k1_198 = 4.8e+08, k2_198 = 3.4e+08
199. R199_1_1: S2YPeHAmBm_1_1 [compartment_1_1] <=> S2YPpHmAmBm_1_1 [compartment_1_1]
   rate = k1_199 * S2YPeHAmBm_1_1 - k2_199 * S2YPpHmAmBm_1_1
   with k1_199 = 4.8e+08, k2_199 = 3.4e+08
200. R200_1_1: S2YpPeHAmBm_1_1 [compartment_1_1] <=> S2YpPpHmAmBm_1_1 [compartment_1_1]
   rate = k1_200 * S2YpPeHAmBm_1_1 - k2_200 * S2YpPpHmAmBm_1_1
   with k1_200 = 4.8e+08, k2_200 = 3.4e+08
201. R201_1_1: iS2YpPeHAmBm_1_1 [compartment_1_1] <=> iS2YpPpHmAmBm_1_1 [compartment_1_1]
   rate = k1_201 * iS2YpPeHAmBm_1_1 - k2_201 * iS2YpPpHmAmBm_1_1
   with k1_201 = 4.8e+08, k2_201 = 3.4e+08
202. R202_1_1: S3YPeHAmBm_1_1 [compartment_1_1] <=> S3YPpHmAmBm_1_1 [compartment_1_1]
   rate = k1_202 * S3YPeHAmBm_1_1 - k2_202 * S3YPpHmAmBm_1_1
   with k1_202 = 4.8e+08, k2_202 = 3.4e+08
203. R203_1_1: S3YpPeHAmBm_1_1 [compartment_1_1] <=> S3YpPpHmAmBm_1_1 [compartment_1_1]
   rate = k1_203 * S3YpPeHAmBm_1_1 - k2_203 * S3YpPpHmAmBm_1_1
   with k1_203 = 4.8e+08, k2_203 = 3.4e+08
204. R204_1_1: iS3YpPeHAmBm_1_1 [compartment_1_1] <=> iS3YpPpHmAmBm_1_1 [compartment_1_1]
   rate = k1_204 * iS3YpPeHAmBm_1_1 - k2_204 * iS3YpPpHmAmBm_1_1
   with k1_204 = 4.8e+08, k2_204 = 3.4e+08